Transcription factor: TSC22D1 (TSC22 domain family member 1)
Species: Homo sapiens
Database: OmniPath curated transcription factor targets

Targets, with the resources that list them (2):
- CNP (2',3'-cyclic nucleotide 3' phosphodiesterase): CollecTRI, DoRothEA, ExTRI, TRRUST; PMID 20802130, 9022669
- NPPC (natriuretic peptide C): CollecTRI, GOA, SIGNOR; PMID 9022669
